Pathway figure: Ca2+Signaling Pathway Proteins that Are Regulated by Homeostatic ScalingIntracellular signaling pathways
Paper: Nascent Proteome Remodeling following Homeostatic Scaling at Hippocampal Synapses. Christoph T. Schanzenbächer, et al. Neuron. 2016 Oct 19;92(2):358-371. PMC5078608, Figure 7
Text mining of the figure suggests these Homo sapiens genes: CACNA2D2, STIM1, PPP3CA, PRKACA, ATP2B1, CACNA2D3, STIM2, PRKACB, PPP3CB, CAMK2B, CACNB4, PPIF, HPCAL1, GNAS, CHRM1, HPCAL4, ATP2A2, ADCY9, STK24, MYLK, EDNRB, GNA11, PTK2, EGFR, ERBB4, NFKB1, PLCB4, PRKCB, MAPK3, FOS, PRKCE, BCR, WWOX, MAPK8, NGEF, TIAM1, ARHGAP12, ARHGAP21, RASA1, ARHGAP26, PPM1E, MAP4K3, MAPK8IP3, ARHGAP32, MAP4K4, PPM1H

Caption: Ca2+Signaling Pathway Proteins that Are Regulated by Homeostatic ScalingIntracellular signaling pathways. Proteins in white or gray boxes were detected in our samples; call-out boxes display intensity values (see ). The bars, teal and ochre, represent the regulation of the protein in up- and down-scaling, respectively. Asterisks within the colored bar indicate that the protein exhibited significant (ANOVA FDR < 0.05 and Fisher LSD post hoc p < 0.05) regulation relative to control; asterisks associated with the black lines indicate the protein exhibited significant (ANOVA FDR < 0.05 and Fisher LSD post hoc p < 0.05) regulation between up- and down-scaling.
